Transcription factor: Neurod1 (neurogenic differentiation 1)
Species: Mus musculus
Database: TRRUST v2
Content: regulatory links found by sentence-based text mining and checked by hand

Activated targets (6):
- Mgat5b (mannoside acetylglucosaminyltransferase 5, isoenzyme B): PMID 21771782
- Insm2 (insulinoma-associated 2): PMID 21343251
- Pax6 (paired box 6): PMID 12962539
- Sct (secretin): PMID 17875929
- Rnd2 (Rho family GTPase 2): PMID 23180754
- Atoh1 (atonal bHLH transcription factor 1): PMID 20661473

Targets, direction not stated (5):
- Ins2 (insulin II): PMID 16461554
- St18 (suppression of tumorigenicity 18): PMID 23236509
- Pdx1 (pancreatic and duodenal homeobox 1): PMID 20448145
- Nnat (neuronatin): PMID 15793245
- G6pc2 (glucose-6-phosphatase, catalytic, 2): PMID 12540293, 18753309
